Tyrosine metabolism in Levilactobacillus brevis
Subsystem of Ankrah2021 - Genome scale metabolic model of Drosophila gut microbe Lactobacillus brevis (BioModels MODEL2002040005), a genome-scale metabolic model of Levilactobacillus brevis. It holds 5 reactions and 2 genes.

- 3-(4-Hydroxyphenyl)pyruvate + H+ + NADH <-> (R)-3-(4-Hydroxyphenyl)lactate + NAD+ in the cytoplasm. HPHLDH (EC 1.1.1.237), encoded by non-geneassociatedreaction.
- 2 H+ + Indolepyruvate + NADH <-> Indolelactate + NAD+ in the cytoplasm. ILDH (EC 1.1.1.110), encoded by non-geneassociatedreaction.
- H2O + L-Tyrosine -> Ammonium + Phenol + Pyruvate in the cytoplasm. TPL (EC 4.1.99.2), encoded by non-geneassociatedreaction.
- 3-Hydroxyphenylacetate + NADH + O2 -> 3,4-Dihydroxyphenylacetate + H2O + NAD+ in the cytoplasm. 3HOXPACMOF (EC 1.14.14.9), encoded by no_Lb_equivalent.
- 4-Hydroxyphenylacetate + NADH + O2 -> 3,4-Dihydroxyphenylacetate + H2O + NAD+ in the cytoplasm. 4 hydroxyphenylacetate 3 monooxygenase FADH2 (EC 1.14.14.9), encoded by no_Lb_equivalent.

Genes: non-geneassociatedreaction, no_Lb_equivalent